Relations of Homo sapiens N-acetyl-4-O-acetylneuraminate in HumanCyc, through Pathway Commons
Pathway Commons derived these pairs by rule from the database's reactions. Any PMIDs belong to those reactions, and may not test the pair.

N-acetyl-4-O-acetylneuraminate is used to produce N-acetylneuraminate; acetate.